Pathway figure: Cell cycle model
Paper: A multiscale mathematical model of cancer, and its use in analyzing irradiation therapies. Benjamin Ribba, et al. Theor Biol Med Model. 2006;3:7-7. PMC1388194, Figure 3

Caption: Diagram of the cell cycle model. In this discrete model, cells progress through a cell cycle comprising three phases: G1, S, and G2M. At the end of the G2M phase, cells divide and new cells begin their cycle in G1. At the last stage of phase G1, we modelled the restriction point R, where DNA integrity and external conditions (overpopulation and hypoxia) are checked. If overpopulation occurs, APC is activated; if hypoxia occurs, SMAD is activated. Both these conditions lead cells to G0 (quiescence). Cells remain in the quiescent phase in the absence of external changes, otherwise they may return to the proliferative cycle (at the first step of S phase). DNA damage can also activate the p53 pathway, which leads cells to the apoptotic phase. Cells at the end of the apoptotic phase die and disappear from the computational domain.
